Transcription factor: ELF5 (E74 like ETS transcription factor 5)
Species: Homo sapiens
Database: CollecTRI
Content: signed transcription factor to target gene interactions collected from curated and text-mined resources

Repressed targets (1):
- CCND2 (cyclin D2): ExTRI, NTNU curated; PMID 20831799

Targets with no sign in the literature, counted as activated by default (10):
- FOLH1 (folate hydrolase 1): ExTRI; PMID 10506207
- LARGE1 (LARGE xylosyl- and glucuronyltransferase 1): ExTRI; PMID 23300383
- LYZ (lysozyme): ExTRI; PMID 17905856
- KRT77 (keratin 77): ExTRI; PMID 20880987
- EGFR (epidermal growth factor receptor): ExTRI; PMID 23300383
- FOXA1 (forkhead box A1): ExTRI, NTNU curated; PMID 23300383
- STAT5A (signal transducer and activator of transcription 5A): ExTRI; PMID 19269284
- ITGB3 (integrin subunit beta 3): ExTRI; PMID 22523003
- MUC4 (mucin 4, cell surface associated): ExTRI; PMID 20949099
- KLK3 (kallikrein related peptidase 3): ExTRI; PMID 10506207
